An enzyme class
Reactions measured:
- L-Proline <-> D-Proline

EC 5.1.1.4, proline racemase (SABIO-RK enzyme)
Other names: proline racemase
Class: Isomerases > Racemases and epimerases > Acting on amino acids and derivatives